C2b-C4a:N2a+*-*+O4a:C6a-C6a
KEGG reaction class RC03094 (atom-type changes at the reaction centre, the different atoms and the matched atoms)

## Substrate-product pairs
* Glyoxylate / Iminoglycine

## Reactions
* Iminoglycine + H2O <=> Glyoxylate + Ammonia (R10245)
